Pathway figure: Regulation of JAG1-NOTCH1-uPA, Cyclin D-CDK4/6-p21-p27, and PI3K-PDK1-AKT1 cell signaling by members of the miR-23b~27b~24-1, miR-29a~29b-1, miR-29b-2~29c, miR17~92, miR183~96~182, and miR-302s clusters
Paper: Families of microRNAs Expressed in Clusters Regulate Cell Signaling in Cervical Cancer. Luis Steven Servín-González, et al. Int J Mol Sci. 2015 Jun;16(6):12773-12790. PMC4490472, F3
Text mining of the figure suggests these Homo sapiens genes: JAG1, MIR9-2, PTEN, CDK6, CDK4, PDK1, PLG, E2F1, YY1, FOXO1, SKP2, CUL1

Caption: Regulation of JAG1-NOTCH1-uPA, Cyclin D-CDK4/6-p21-p27, and PI3K-PDK1-AKT1 cell signaling by members of the miR-23b~27b~24-1, miR-29a~29b-1, miR-29b-2~29c, miR17~92, miR183~96~182, and miR-302s clusters. MiR-34a, a member of the miR-34 family, downregulates JAG1 and NOCTH1 expression. JAG1 is activated by uPA inducing ECM reorganization via plasminogen-plasmin-MMP, inducing the hallmarks of cancer. Protein expression of uPA is decreased by miR-23b, a member of the cluster 23b~27b~24-1. The complex cyclin D-CDK4/6 phosphorylates RB inducing the liberation of E2F, favoring c-Myc, c-Fos and COX-2 transcription provoking cellular division. Cellular division progression is regulated by the inhibition of cyclin D via the miR-302s cluster and CDK4/6 through p18Ink4c, p21, and p27. The PI3K-PDK1-AKT1 axis decreases p21 and p27 protein expression, delivering CDK4/6 to be complexed with cyclin D. This signaling pathway is regulated by the downregulation of AKT due to the miR-302s cluster increasing p21 and p27 proteins, thereby inhibiting the complex cyclin D-CDK4/6. CDK4/6 is inhibited by p18Ink4c, which in turn is downregulated by miR-34a, inducing apoptosis and causing proliferation to diminish. Another point of control is given by the miR-29a~29b-1 cluster hindering CDK4/6, which provokes inhibition of the complex cyclin D-CDK4/6. YY-1, a target of the cluster miR-29a~29b-1, induces transcription of c-Myc in the absence of this cluster common in cervical cancer. Cell cycle continuity is dependent on the levels and the complex formed of cyclin D-CDK4/6 and cyclin E-CDK4/6. FOXO1 could directly hinder CDK4/6, thus impeding the formation and activation of the complex cyclin D-CDK4/6 and cyclin E-CDK4/6 and indirectly via p27. Cyclin D is indirectly upregulated by miR-182, one member of the cluster miR183~96~182, through FOXO1 downregulation conducing to proliferation, migration, invasion, and apoptosis induction. These cellular processes are enhanced via FOXO1 phosphorylation by PI3K-PDK1-AKT, which is recognized by skp2, a subunit of the skip1/cul1/F-box ubiquitin protein complex, targeting it to degradation via proteasomes. MiR-92 diminishes the expression of PTEN, triggering PI3K-PDK1-AKT signaling, which is conducive to FOXO1 reduction. In bold are the miRNAs with effect on genes with validated experimental data.
